carnitine O-acetyltransferase
Rhea reaction RHEA:21136

Enzyme classification: EC 2.3.1.7, carnitine O-acetyltransferase
Equation: (R)-carnitine + acetyl-CoA = O-acetyl-(R)-carnitine + CoA
Participants:
- (R)-carnitine: CHEBI:16347; formula C7H15NO3, charge 0; SMILES C[N+](C)(C)C[C@H](O)CC(=O)[O-]
- acetyl-CoA [acetyl-CoA(4−)]: CHEBI:57288; formula C23H34N7O17P3S, charge -4; SMILES CC(=O)SCCNC(=O)CCNC(=O)[C@H](O)C(C)(C)COP(=O)([O-])OP(=O)([O-])OC[C@H]1O[C@@H](n2cnc3c(N)ncnc32)[C@H](O)[C@@H]1OP(=O)([O-])[O-]
- O-acetyl-(R)-carnitine [O-acetyl-L-carnitine]: CHEBI:57589; formula C9H17NO4, charge 0; SMILES CC(=O)O[C@H](CC(=O)[O-])C[N+](C)(C)C
- CoA [coenzyme A(4−)]: CHEBI:57287; formula C21H32N7O16P3S, charge -4; SMILES CC(C)(COP(=O)([O-])OP(=O)([O-])OC[C@H]1O[C@@H](n2cnc3c(N)ncnc32)[C@H](O)[C@@H]1OP(=O)([O-])[O-])[C@@H](O)C(=O)NCCC(=O)NCCS
Reaction SMILES (left to right): C[N+](C)(C)C[C@H](O)CC(=O)[O-].CC(=O)SCCNC(=O)CCNC(=O)[C@H](O)C(C)(C)COP(=O)([O-])OP(=O)([O-])OC[C@H]1O[C@@H](N2C=NC3=C2N=CN=C3N)[C@H](O)[C@@H]1OP(=O)([O-])[O-]>>CC(=O)O[C@H](CC(=O)[O-])C[N+](C)(C)C.CC(C)(COP(=O)([O-])OP(=O)([O-])OC[C@H]1O[C@@H](N2C=NC3=C2N=CN=C3N)[C@H](O)[C@@H]1OP(=O)([O-])[O-])[C@@H](O)C(=O)NCCC(=O)NCCS
Status: approved, chemically balanced.
Gene Ontology function: GO:0004092 carnitine O-acetyltransferase activity
Cross-references: Reactome R-HSA-390291.3; MetaCyc CARNITINE-O-ACETYLTRANSFERASE-RXN; KEGG R02396
Specific form of: (R)-carnitine + an acyl-CoA = an O-acyl-(R)-carnitine + CoA (RHEA:45068)

Enzymes curated in Swiss-Prot (8 proteins, 6 organisms):
- Homo sapiens (Human): CRAT, Carnitine O-acetyltransferase (P43155; physiological direction left-to-right; experimental; PMID:15099582)
- Saccharomyces cerevisiae (strain ATCC 204508 / S288c) (Baker's yeast): CAT2, Carnitine O-acetyltransferase, mitochondrial (P32796; experimental; PMID:8420957); YAT2, Carnitine O-acetyltransferase YAT2 (P40017; curator inference; PMID:11329169); YAT1, Putative mitochondrial carnitine O-acetyltransferase (P80235)
- Candida tropicalis (Yeast): CAT2, Carnitine O-acetyltransferase, mitochondrial (Q00614)
- Columba livia (Rock dove): CRAT, Carnitine O-acetyltransferase (P52826; physiological direction left-to-right; by similarity)
- Mus musculus (Mouse): Crat, Carnitine O-acetyltransferase (P47934; physiological direction left-to-right; by similarity)
- Rattus norvegicus (Rat): Crat, Carnitine O-acetyltransferase (Q704S8; physiological direction left-to-right; by similarity)

Literature: PMID:6404901, PMID:16870616, PMID:15099582, PMID:15155726
